EC 1.3.1.69: zeatin reductase

Class: Oxidoreductases (EC 1.-.-.-) > Acting on the CH-CH group of donors (EC 1.3.-.-) > With NAD(+) or NADP(+) as acceptor (EC 1.3.1.-)
Reaction catalysed:
- dihydrozeatin + NADP(+) = zeatin + NADPH + H(+)
Rhea reactions: dihydrozeatin + NADP(+) = zeatin + NADPH + H(+) (RHEA:12757)
Comments:
- Formerly EC 1.1.1.242.
